Organism: Geobacter sulfurreducens (strain ATCC 51573 / DSM 12127 / PCA)

Member: Apolipoprotein N-acyltransferase, gene lnt (GSU2281), UniProt P61035, EC 2.3.1.269
  N-terminal S-1,2-diacyl-sn-glyceryl-L-cysteinyl-[lipoprotein] + a glycerophospholipid = N-acyl-S-1,2-diacyl-sn-glyceryl-L-cysteinyl-[lipoprotein] + a 2-acyl-sn-glycero-3-phospholipid + H(+) [RHEA:48228]
  Location: Cell inner membrane; Multi-pass membrane protein
  Function: Catalyzes the phospholipid dependent N-acylation of the N-terminal cysteine of apolipoprotein, the last step in lipoprotein maturation.
  Evidence for the pathway: by sequence model

Pathway: lipoprotein biosynthesis (N-acyl transfer) (protein modification) in Geobacter sulfurreducens (strain ATCC 51573 / DSM 12127 / PCA).
